Reaction class: C1x-C1y:*-O2x:C2y+N1x-C1y+N4y; C2y-C1y:N2x+*-*+O1a:C1c+C1x-C1y+C1y; N1x-N4y:*-C8x:C1x+C8y-C1y+C8y; N2x-N5x:C2y+*-*+C8x:C8y-C8y; O1a-O2x:*-C1y:C1c-C1y
KEGG reaction class RC00292 (atom-type changes at the reaction centre, the different atoms and the matched atoms)

Substrate-product pairs
GTP / 7,8-Dihydroneopterin 3'-triphosphate

Reactions
GTP + H2O <=> 7,8-Dihydroneopterin 3'-triphosphate + Formate (R00424)

Pathways
Biosynthesis of cofactors (rn01240)

Orthologs
GTP cyclohydrolase IA [EC:3.5.4.16] (K01495)
GTP cyclohydrolase IB [EC:3.5.4.16] (K09007)
GTP cyclohydrolase I [EC:3.5.4.16] (K22391)
